Organism: Homo sapiens
Source: PhosphoSitePlus regulatory sites

Modified sites with a known effect (7):
- S6 phosphorylation: __MVDTEsPLCPLSP | process: transcription, inhibited | PMID 18079279; 21224484
- S12 phosphorylation: ESPLCPLsPLEAGDL | process: transcription, inhibited | PMID 18079279; 21224484
- S21 phosphorylation: LEAGDLEsPLSEEFL | function: activity, induced; protein stabilization | process: signaling pathway regulation; transcription, inhibited | note: increases SR-BI stability, increases cholesterol efflux. | PMID 18079279; 21224484; 21525007
- S179 phosphorylation: RFGRMPRsEKAKLKA | process: transcription, altered | PMID 15131257
- K185 sumoylation: RSEKAKLkAEILTCE | function: molecular association, regulation | process: transcription, inhibited | protein binding: N-CoR1 (induced) | note: mammalian one-hybrid used for interaction | PMID 19955185
- S230 phosphorylation: VKARVILsGKASNNP | process: transcription, altered | PMID 15131257
- S280 phosphorylation: FHCCQCTsVETVTEL | domain Hormone_recep | function: activity, induced; molecular association, regulation | process: transcription, induced | protein binding: RXRA (induced) | other binding: DNA (induced) | PMID 30745182

Protein: PPARA (peroxisome proliferator activated receptor alpha)
Protein type: DNA-binding; Nuclear receptor; UBIQUITIN LIGASE
UniProt: Q07869
